Organism: Mus musculus

Receptors in cell-cell communication lists:
- G3X8Y8: listed by OmniPath ligrecextra; stimulation; PMID 18195069

Ligand: Q923L6